GntR regulon
Chromobacterium violaceum ATCC 12472, RegPrecise 3

Biological process: Gluconate utilization
Effector: Gluconate
Regulator family: LacI
Regulator locus tag: CV2956
Regulog: GntR - Various betaproteobacteria
Regulator type: Transcription factor
Regulation mode: repressor
Size: 2 genes in 1 operons
Method: comparative genomics reconstruction; positions are relative to the first gene's start codon

Regulated operons:
- gntK-gntP. Site: TTTTGTTAGCGCTAACATCA at -20 (score 6.7). Genes: gntK (CV2957): Thermoresistant gluconokinase (EC 2.7.1.12); gntP (CV2958): Predicted gluconate permease.
